Ligand: PON2
Organism: Homo sapiens
Protein name: Serum paraoxonase/arylesterase 2

Receptors in cell-cell communication lists:
1. HTR2A (5-hydroxytryptamine receptor 2A): listed by Baccin 2019 (via LIANA), CellTalkDB, Cellinker (via LIANA), EMBRACE (via LIANA), LRdb, OmniPath ligrecextra, Ramilowski 2015, iTALK; literature supported; PMID 26198319, 32196115, 16537434